SNORD101 (Homo sapiens): relations recorded in Comparative Toxicogenomics Database

SNORD101 is affected by DDT [PMID 25014179]; Lactic Acid [PMID 30851411]; Resveratrol [PMID 23557933]; aristolochic acid A [PMID 33212167]; versicolorin A [PMID 32106047].